Organism: Hyphomonas neptunium (strain ATCC 15444)

Member: Bifunctional protein GlmU, gene glmU (HNE_0705), UniProt Q0C4B0, EC 2.7.7.23, 2.3.1.157
  alpha-D-glucosamine 1-phosphate + acetyl-CoA = N-acetyl-alpha-D-glucosamine 1-phosphate + CoA + H(+) [RHEA:13725]
  N-acetyl-alpha-D-glucosamine 1-phosphate + UTP + H(+) = UDP-N-acetyl-alpha-D-glucosamine + diphosphate [RHEA:13509]
  Cofactors: Mg(2+)
  Location: Cytoplasm
  Function: Catalyzes the last two sequential reactions in the de novo biosynthetic pathway for UDP-N-acetylglucosamine (UDP-GlcNAc). The C-terminal domain catalyzes the transfer of acetyl group from acetyl coenzyme A to glucosamine-1-phosphate (GlcN-1-P) to produce N-acetylglucosamine-1-phosphate (GlcNAc-1-P), which is converted into UDP-GlcNAc by the transfer of uridine 5-monophosphate (from uridine 5-triphosphate), a reaction catalyzed by the N-terminal domain.
  Evidence for the pathway: by sequence model
Member: UDP-3-O-acylglucosamine N-acyltransferase, gene lpxD (HNE_1778), UniProt Q0C1B1, EC 2.3.1.191
  a UDP-3-O-[(3R)-3-hydroxyacyl]-alpha-D-glucosamine + a (3R)-hydroxyacyl-[ACP] = a UDP-2-N,3-O-bis[(3R)-3-hydroxyacyl]-alpha-D-glucosamine + holo-[ACP] + H(+) [RHEA:53836]
  Evidence for the pathway: by sequence model

Pathway: LPS lipid A biosynthesis (bacterial outer membrane biogenesis) in Hyphomonas neptunium (strain ATCC 15444).
